# Glycosylphosphatidylinositol (GPI)-anchor biosynthesis
KEGG reference pathway map00563
Class: Metabolism > Glycan biosynthesis and metabolism

Cell surface proteins can be attached to the cell membrane via the glycolipid structure called glycosylphosphatidylinositol (GPI) anchor. Hundreds of GPI-anchored proteins have been identified in many eukaryotes ranging from protozoa and fungi to mammals. All protein-linked GPI anchors share a common core structure, characterized by the substructure Man (a1-4) GlcN (a1-6) myo-inositol-1P-lipid. Biosynthesis of GPI anchors proceeds in three stages: (i) preassembly of a GPI precursor in the ER membrane, (ii) attachment of the GPI to the C-terminus of a newly synthesized protein in the lumen of the ER, and (iii) lipid remodeling and/or carbohydrate side-chain modifications in the ER and the Golgi. Defects of GPI anchor biosynthesis gene result in a genetic disorder, paroxysmal nocturnal hemoglobinuria.

GPI-anchor biosynthesis, core oligosaccharide (module M00065):
1. 1-Phosphatidyl-D-myo-inositol => (GlcNAc)1 (Ino-P)1. Reaction R05916: UDP-N-acetyl-D-glucosamine + 1-Phosphatidyl-D-myo-inositol <=> UDP + G00143 [EC 2.4.1.198]. Catalysed by phosphatidylinositol N-acetylglucosaminyltransferase subunit A (PIGA, GPI3, K03857); phosphatidylinositol N-acetylglucosaminyltransferase subunit H (PIGH, GPI15, K03858); phosphatidylinositol N-acetylglucosaminyltransferase subunit C (PIGC, GPI2, K03859); phosphatidylinositol N-acetylglucosaminyltransferase subunit Q (PIGQ, GPI1, K03860); phosphatidylinositol N-acetylglucosaminyltransferase subunit P (PIGP, GPI19, K03861); dolichol phosphate-mannose biosynthesis regulatory protein (DPM2, K09658); phosphatidylinositol N-acetylglucosaminyltransferase subunit Y (PIGY, K11001); phosphatidylinositol N-acetylglucosaminyltransferase ERI1 subunit (ERI1, K11002). Genes: human PIGA, PIGH, PIGC, PIGQ, PIGP, DPM2, PIGY; budding yeast SPT14, GPI15, GPI2, GPI1, GPI19, ERI1; Arabidopsis SETH2, AT4G35530, SETH1, AT3G57170, AT1G61280, AT2G39445, DPMS2.
2. (GlcNAc)1 (Ino-P)1 => (GlcN)1 (Ino-P)1. Reaction R05917: G00143 + H2O <=> G00144 + Acetate [EC 3.5.1.89]. Catalysed by N-acetylglucosaminylphosphatidylinositol deacetylase (PIGL, K03434). Genes: human PIGL; budding yeast GPI12; Arabidopsis AT2G27340, AT3G58130.
3. (GlcN)1 (Ino-P)1 => (GlcN)1 (Ino(acyl)-P)1. Reaction R05918: G00144 + Palmitoyl-CoA <=> G00145 + CoA [EC 2.3.-.-]. Catalysed by glucosaminylphosphatidylinositol acyltransferase (PIGW, K05283). Genes: human PIGW; budding yeast GWT1; Arabidopsis AT4G17910.
4. (GlcN)1 (Ino(acyl)-P)1 => (GlcN)1 (Ino(acyl)-P)1 (Man)1. Reaction R05919: Dolichyl phosphate D-mannose + G00145 <=> Dolichyl phosphate + G00146 [EC 2.4.1.-]. Catalysed by GPI mannosyltransferase 1 subunit M (PIGM, K05284); GPI mannosyltransferase 1 subunit X (PIGX, K07541). Genes: human PIGM, PIGX; budding yeast GPI14, PBN1; Arabidopsis PNT1, AT5G46850.
5. (GlcN)1 (Ino(acyl)-P)1 (Man)1 <=> (GlcN)1 (Ino(acyl)-P)1 (Man)2. Reaction R12350: G00146 + Dolichyl phosphate D-mannose <=> G13128 + Dolichyl phosphate [EC 2.4.1.-]. Catalysed by GPI mannosyltransferase 2 (PIGV, K07542); GPI mannosyltransferase 2 subunit PGA1 (PGA1, K27880). Genes: human PIGV; budding yeast GPI18, PGA1; Arabidopsis AT1G11880.
6. (GlcN)1 (Ino(acyl)-P)1 (Man)2 <=> (GlcN)1 (Ino(acyl)-P)1 (Man)2 (EtN)1 (P)1. Reaction R12351: G13128 + Phosphatidylethanolamine <=> G00148 + 1,2-Diacyl-sn-glycerol [EC 2.7.-.-]. Catalysed by GPI ethanolamine phosphate transferase 1 (PIGN, K05285). Genes: human PIGN; budding yeast MCD4; Arabidopsis AT3G01380.
7. (GlcN)1 (Ino(acyl)-P)1 (Man)2 (EtN)1 (P)1 => (GlcN)1 (Ino(acyl)-P)1 (Man)3 (EtN)1 (P)1. Reaction R05922: Dolichyl phosphate D-mannose + G00148 <=> Dolichyl phosphate + G00149 [EC 2.4.1.-]. Catalysed by GPI mannosyltransferase 3 (PIGB, K05286). Genes: human PIGB; budding yeast GPI10; Arabidopsis AT5G14850.
8. (GlcN)1 (Ino(acyl)-P)1 (Man)3 (EtN)1 (P)1 => (GlcN)1 (Ino(acyl)-P)1 (Man)3 (EtN)2 (P)2. Reaction R08107: Phosphatidylethanolamine + G00149 <=> 1,2-Diacyl-sn-glycerol + G13044 [EC 2.7.-.-]. Catalysed by GPI ethanolamine phosphate transferase 2/3 subunit F (PIGF, K05287); GPI ethanolamine phosphate transferase 3 subunit O (PIGO, K05288). Genes: human PIGF, PIGO; budding yeast GPI11, GPI13; Arabidopsis AT1G16040, AT5G17250.
9. (GlcN)1 (Ino(acyl)-P)1 (Man)3 (EtN)2 (P)2 => (GlcN)1 (Ino(acyl)-P)1 (Man)3 (EtN)3 (P)3. Reaction R12702: Phosphatidylethanolamine + G13044 <=> 1,2-Diacyl-sn-glycerol + G13152 [EC 2.7.-.-]. Catalysed by GPI ethanolamine phosphate transferase 2/3 subunit F (PIGF, K05287); ethanolamine phosphate transferase 2 subunit G (PIGG, GPI7, K05310). Genes: human PIGF, PIGG; budding yeast GPI11, LAS21; Arabidopsis AT1G16040, AT2G22530.

GPI-anchor remodeling (module M00983):
1. C22970 => C22971. Reaction R13398: C22970 + H2O <=> C22971 + Hexadecanoic acid [EC 3.-.-.-]. Catalysed by GPI inositol-deacylase (PGAP1, K05294). Genes: human PGAP1; budding yeast BST1; Arabidopsis AT3G27325.
2. C22971 => C22963. Reaction R13399: C22971 + H2O <=> C22963 + Ethanolamine phosphate [EC 3.1.-.-]. Catalysed by ethanolamine phosphate phosphodiesterase (MPPE1, PGAP5, K23362). Genes: human MPPE1; budding yeast CDC1, TED1; Arabidopsis AT1G53710.
3. C22963 => C22964. Reaction R13394: C22963 + H2O <=> C22964 + Unsaturated fatty acid [EC 3.1.1.-]. Catalysed by post-GPI attachment to proteins factor 3 (PGAP3, PER1, K23553). Genes: human PGAP3; budding yeast PER1; Arabidopsis AT1G16560, AT5G62130.
4. C22964 => C22965. Reaction R13396: C22964 + Stearoyl-CoA <=> C22965 + CoA [EC 2.3.1.-]. Catalysed by post-GPI attachment to proteins factor 2 (PGAP2, K23552). Genes: human PGAP2.

Further reactions:
  (GlcN)1 (Ino-P)1 => 6-(alpha-D-glucosaminyl)-1D-myo-inositol. Reaction R06623: G00144 + H2O <=> 6-(alpha-D-glucosaminyl)-1D-myo-inositol + Phosphatidate [EC 3.1.4.50]. Catalysed by glycosylphosphatidylinositol phospholipase D (GPLD1, K01127). Genes: human GPLD1; budding yeast YJL132W.
  Dolichyl phosphate D-mannose + (GlcN)1 (Ino(acyl)-P)1 (Man)3 (EtN)1 (P)1 => (GlcN)1 (Ino(acyl)-P)1 (Man)4 (EtN)1 (P)1. Reaction R07129: Dolichyl phosphate D-mannose + G00149 <=> Dolichyl phosphate + G00140 [EC 2.4.1.-]. Catalysed by GPI mannosyltransferase 4 (PIGZ, SMP3, K08098). Genes: human PIGZ; budding yeast SMP3.
  (GlcN)1 (Ino(acyl)-P)1 (Man)4 (EtN)1 (P)1 + Phosphatidylethanolamine => (GlcN)1 (Ino(acyl)-P)1 (Man)4 (EtN)2 (P)2. Reaction R05923: Phosphatidylethanolamine + G00140 <=> 1,2-Diacyl-sn-glycerol + G00141 [EC 2.7.-.-]. Catalysed by GPI ethanolamine phosphate transferase 2/3 subunit F (PIGF, K05287); GPI ethanolamine phosphate transferase 3 subunit O (PIGO, K05288). Genes: human PIGF, PIGO; budding yeast GPI11, GPI13; Arabidopsis AT1G16040, AT5G17250.
  (GlcN)1 (Ino(acyl)-P)1 (Man)4 (EtN)2 (P)2 + Phosphatidylethanolamine => (GlcN)1 (Ino(acyl)-P)1 (Man)4 (EtN)3 (P)3. Reaction R05924: Phosphatidylethanolamine + G00141 <=> 1,2-Diacyl-sn-glycerol + G00151 [EC 2.7.-.-]. Catalysed by GPI ethanolamine phosphate transferase 2/3 subunit F (PIGF, K05287); ethanolamine phosphate transferase 2 subunit G (PIGG, GPI7, K05310). Genes: human PIGF, PIGG; budding yeast GPI11, LAS21; Arabidopsis AT1G16040, AT2G22530.
  C22972 => Hexadecanoic acid + C22966. Reaction R12687: C22972 + H2O <=> C22966 + Hexadecanoic acid [EC 3.-.-.-]. Catalysed by GPI inositol-deacylase (PGAP1, K05294). Genes: human PGAP1; budding yeast BST1; Arabidopsis AT3G27325.
  C22966 => C22967. Reaction R13395: C22966 + H2O <=> C22967 + Unsaturated fatty acid [EC 3.1.1.-]. Catalysed by post-GPI attachment to proteins factor 3 (PGAP3, PER1, K23553). Genes: human PGAP3; budding yeast PER1; Arabidopsis AT1G16560, AT5G62130.
  Cerotoyl-CoA + C22967 => C22968. Reaction R13397: C22967 + Cerotoyl-CoA <=> C22968 + CoA. Catalysed by membrane-bound O-acyltransferase GUP1_2 (GUP1_2, K25162). Genes: budding yeast GUP1, GUP2; Arabidopsis AT1G57600.
  (GlcN)1 (Man)3 (EtN)2 (P)2 (protein)1 (Ino-P)1 => (GalNAc)1 (GlcN)1 (Man)3 (EtN)2 (P)2 (protein)1 (Ino-P)1. Reaction R13390: UDP-N-acetyl-D-galactosamine + G13046 <=> UDP + G13350. Catalysed by post-GPI attachment to proteins factor 4 (PGAP4, TMEM246, K26235). Genes: human PGAP4.
  (GalNAc)1 (GlcN)1 (Man)3 (EtN)2 (P)2 (protein)1 (Ino-P)1 => (Gal)1 (GalNAc)1 (GlcN)1 (Man)3 (EtN)2 (P)2 (protein)1 (Ino-P)1. Reaction R13391: UDP-D-galactose + G13350 <=> UDP + G13351 [EC 2.4.1.62]. Catalysed by ganglioside galactosyltransferase (B3GALT4, K00715). Genes: human B3GALT4.
  (GlcN)1 (Man)4 (EtN)1 (P)1 (protein)1 (Cer)1 (Ino-P)1 => (GlcN)1 (Man)5 (EtN)1 (P)1 (protein)1 (Cer)1 (Ino-P)1. Reaction R13393: GDP-D-mannose + G13356 <=> GDP + G13357 [EC 2.4.1.-]. Catalysed by alpha1,3-mannosyltransferase (CLPA, K27886).
  Reaction R13392: CMP-N-acetylneuraminate + G13351 <=> CMP + G13352.

Other orthologs on the map:
  GPI-anchor transamidase subunit GAA1 (GAA1, K05289): human GPAA1; budding yeast GAA1
  GPI-anchor transamidase subunit K (PIGK, K05290): human PIGK; budding yeast GPI8
  GPI-anchor transamidase subunit S (PIGS, K05291): human PIGS; budding yeast GPI17
  GPI-anchor transamidase subunit T (PIGT, K05292): human PIGT; budding yeast GPI16
  GPI-anchor transamidase subunit U (PIGU, K05293): human PIGU; budding yeast GAB1
  protein CWH43 (CWH43, K27881): budding yeast CWH43

Other compounds on the map:
  Palmitoyl-CoA (C00154)
  Ethanolamine phosphate (C00346)
  Stearoyl-CoA (C00412)
  (GlcN)1 (Ino(acyl)-P)1 (Man)4 (EtN)3 (P)3 (protein)1 (G00142)
  UDP-N-acetyl-D-glucosamine (G10610)
  (GlcN)1 (Ino(acyl)-P)1 (Man)3 (EtN)3 (P)3 (protein)1 (G13150)
  (GlcN)1 (Man)3 (EtN)3 (P)3 (protein)1 (Ino-P)1 (G13151)
  (Gal)1 (GalNAc)1 (GlcN)1 (Man)3 (Neu5Ac)1 (EtN)2 (P)2 (protein)1 (Ino-P)1 (G13352)
  (GlcN)1 (Man)4 (EtN)3 (P)3 (protein)1 (Ino-P)1 (G13353)
  (GlcN)1 (Man)4 (EtN)3 (P)3 (protein)1 (Cer)1 (Ino-P)1 (G13354)
  (GlcN)1 (Man)4 (EtN)2 (P)2 (protein)1 (Cer)1 (Ino-P)1 (G13355)
  (GlcN)1 (Man)4 (EtN)2 (P)2 (protein)1 (Ino-P)1 (G13358)
  (GlcN)1 (Man)4 (EtN)1 (P)1 (protein)1 (Ino-P)1 (G13359)

Modules:
  GPI-anchor biosynthesis, core oligosaccharide (M00065)
  GPI-anchor remodeling (M00983)

Network elements (human):
  GPI-anchor biosynthesis (N00748)
  GPI-anchor remodeling (N01860)

Related pathways:
  N-Glycan biosynthesis (map00510)
  Glycerophospholipid metabolism (map00564)

Cross-references:
  GO: 0006506

References:
  Eisenhaber B et al. Enzymes and auxiliary factors for GPI lipid anchor biosynthesis and post-translational transfer to proteins. Bioessays 25:367-85 (2003) doi:10.1002/bies.10254
  Kinoshita T and Inoue N. Dissecting and manipulating the pathway for glycosylphos-phatidylinositol-anchor biosynthesis. Curr Opin Chem Biol 4:632-8 (2000) doi:10.1016/S1367-5931(00)00151-4
  Fankhauser C et al. Structures of glycosylphosphatidylinositol membrane anchors from Saccharomyces cerevisiae. J Biol Chem 268:26365-74 (1993) PMID:8253761
  Murakami Y et al. PIG-W is critical for inositol acylation but not for flipping of glycosylphosphatidylinositol-anchor. Mol Biol Cell 14:4285-95 (2003) doi:10.1091/mbc.E03-03-0193
  Benachour A et al. Deletion of GPI7, a yeast gene required for addition of a side chain to the glycosylphosphatidylinositol (GPI) core structure, affects GPI protein transport, remodeling, and cell wall integrity. J Biol Chem 274:15251-61 (1999) doi:10.1074/jbc.274.21.15251
  Tanaka S et al. Inositol deacylation of glycosylphosphatidylinositol-anchored proteins is mediated by mammalian PGAP1 and yeast Bst1p. J Biol Chem 279:14256-63 (2004) doi:10.1074/jbc.M313755200
  Hong Y et al. Human PIG-U and yeast Cdc91p are the fifth subunit of GPI transamidase that attaches GPI-anchors to proteins. Mol Biol Cell 14:1780-9 (2003) doi:10.1091/mbc.E02-12-0794
  Tanaka S et al. [Biosynthesis of GPI-anchored proteins] Tanpakushitsu Kakusan Koso 48:990-6 (2003)
  Kang JY et al. PIG-V involved in transferring the second mannose in glycosylphosphatidylinositol. J Biol Chem 280:9489-97 (2005) doi:10.1074/jbc.M413867200
  Ashida H et al. Mammalian PIG-X and yeast Pbn1p are the essential components of glycosylphosphatidylinositol-mannosyltransferase I. Mol Biol Cell 16:1439-48 (2005) doi:10.1091/mbc.E04-09-0802
  Fujita M. [Biosynthesis and remodeling of GPI-anchored proteins]. Seikagaku 85:985-95 (2013)
  Kinoshita T. [Biochemistry of glycosylphosphatidylinositol (GPI) anchored proteins]. Seikagaku 86:626-36 (2014)
  Fujita M et al. GPI glycan remodeling by PGAP5 regulates transport of GPI-anchored proteins from the ER to the Golgi. Cell 139:352-65 (2009) doi:10.1016/j.cell.2009.08.040
  Kinoshita T and Fujita M. Biosynthesis of GPI-anchored proteins: special emphasis on GPI lipid remodeling. J Lipid Res 57:6-24 (2016) doi:10.1194/jlr.R063313
  Yang G and Banfield DK. Cdc1p is a Golgi-localized glycosylphosphatidylinositol-anchored protein  remodelase. Mol Biol Cell 31:2883-2891 (2020) doi:10.1091/mbc.E20-08-0539
  Kinoshita T. Biosynthesis and biology of mammalian GPI-anchored proteins. Open Biol 10:190290 (2020) doi:10.1098/rsob.190290
  PubMed ids linked to this entry: 10329735, 11102867, 12655644, 12802054, 12807000, 14517336, 14734546, 15623507, 15635094, 19837036, 24364251, 25509331, 26563290, 8253761, 32156170, 33112703
